Norepinephrine
Aedes aegypti, Comparative Toxicogenomics Database, MeSH D009638

Norepinephrine results in increased activity of protein:
- DOP1 (PMID 22292096)
